Compound: Clethodim
KEGG compound C18609

## Properties
Formula: C17H26ClNO3S
Exact mass: 359.1322
Mol weight: 359.91

## Classification
Pesticides > Pesticides > Herbicides > Cyclohexene oxime herbicides

## Cross-references
CAS: 99129-21-2
PubChem: 124489283
